iUMNK88_1353: Transport, Outer Membrane Porin (part 2 of 2)
Organism: Escherichia coli UMNK88
271 reactions and 7 genes.

reaction | equation | compartment | EC | gene rule | PMID
Glycerol-3-phosphate transport via diffusion (extracellular to periplasm) | Glycerol 3-phosphate [extracellular space] <-> Glycerol 3-phosphate [periplasm] | several | - | UMNK88_275 or UMNK88_1082 or UMNK88_1782 or UMNK88_2764 | -
D-glycerate transport via diffusion (extracellular to periplasm) | (R)-Glycerate [extracellular space] <-> (R)-Glycerate [periplasm] | several | - | UMNK88_275 or UMNK88_1082 or UMNK88_1782 or UMNK88_2764 | -
Guanosine transport via diffusion (extracellular to periplasm) | Guanosine [extracellular space] <-> Guanosine [periplasm] | several | - | UMNK88_275 or UMNK88_1082 or UMNK88_1782 or UMNK88_2764 | -
Glycolate transport via diffusion (extracellular to periplasm) | Glycolate [extracellular space] <-> Glycolate [periplasm] | several | - | UMNK88_275 or UMNK88_1082 or UMNK88_1782 or UMNK88_2764 | -
Glutathione (ox) transport via diffusion (extracellular to periplasm) | Oxidized glutathione [extracellular space] <-> Oxidized glutathione [periplasm] | several | - | UMNK88_275 or UMNK88_1082 or UMNK88_1782 or UMNK88_2764 | -
Glycerol transport via diffusion (extracellular to periplasm) | Glycerol [extracellular space] <-> Glycerol [periplasm] | several | - | UMNK88_275 or UMNK88_1082 or UMNK88_1782 or UMNK88_2764 | -
Glutathione transport via diffusion (extracellular to periplasm) | Reduced glutathione [extracellular space] <-> Reduced glutathione [periplasm] | several | - | UMNK88_275 or UMNK88_1082 or UMNK88_1782 or UMNK88_2764 | -
Glycine transport via diffusion (extracellular to periplasm) | Glycine [extracellular space] <-> Glycine [periplasm] | several | - | UMNK88_275 or UMNK88_1082 or UMNK88_1782 or UMNK88_2764 | -
GTP transport via diffusion (extracellular to periplasm) | GTP [extracellular space] <-> GTP [periplasm] | several | - | UMNK88_275 or UMNK88_1082 or UMNK88_1782 or UMNK88_2764 | -
Hydrogen peroxide transport via diffusion (external) | Hydrogen peroxide [extracellular space] <-> Hydrogen peroxide [periplasm] | several | - | UMNK88_275 or UMNK88_1082 or UMNK88_1782 or UMNK88_2764 | -
H2O transport via diffusion (extracellular to periplasm) | H2O [extracellular space] <-> H2O [periplasm] | several | - | ompA or UMNK88_4708 or UMNK88_2764 or UMNK88_275 or UMNK88_1656 or UMNK88_1782 or UMNK88_1082 (can also be spontaneous) | -
3-hydroxycinnamic acid transport via diffusion (extracellular to periplasm) | 3-hydroxycinnamic acid [extracellular space] <-> 3-hydroxycinnamic acid [periplasm] | several | - | UMNK88_275 or UMNK88_1082 or UMNK88_1782 or UMNK88_2764 | -
H2s transport via diffusion (extracellular to periplasm) | Hydrogen sulfide [extracellular space] <-> Hydrogen sulfide [periplasm] | several | - | UMNK88_275 or UMNK88_1082 or UMNK88_1782 or UMNK88_2764 | -
Hydrogen transport via diffusion (extracellular to periplasm) | Hydrogen [extracellular space] <-> Hydrogen [periplasm] | several | - | UMNK88_275 or UMNK88_1082 or UMNK88_1782 or UMNK88_2764 | -
Isethionate transport via diffusion (extracellular to periplasm) | Isethionic acid [extracellular space] <-> Isethionic acid [periplasm] | several | - | UMNK88_275 or UMNK88_1082 or UMNK88_1782 or UMNK88_2764 | -
Hypoxanthine transport via diffusion (extracellular to periplasm) | Hypoxanthine [extracellular space] <-> Hypoxanthine [periplasm] | several | - | UMNK88_275 or UMNK88_1082 or UMNK88_1782 or UMNK88_2764 | -
Proton transport via diffusion (extracellular to periplasm) | H+ [extracellular space] <-> H+ [periplasm] | several | - | UMNK88_1082 or UMNK88_1782 or UMNK88_2764 or UMNK88_275 | -
Mercury (Hg+2) transport via diffusion (extracellular to periplasm) | Mercury charged 2 [extracellular space] <-> Mercury charged 2 [periplasm] | several | - | UMNK88_275 or UMNK88_1082 or UMNK88_1782 or UMNK88_2764 | -
L-histidine transport via diffusion (extracellular to periplasm) | L-Histidine [extracellular space] <-> L-Histidine [periplasm] | several | - | UMNK88_275 or UMNK88_1082 or UMNK88_1782 or UMNK88_2764 | -
L-idonate transport via diffusion (extracellular to periplasm) | L-Idonate [extracellular space] <-> L-Idonate [periplasm] | several | - | UMNK88_275 or UMNK88_1082 or UMNK88_1782 or UMNK88_2764 | -
L-homoserine transport via diffusion (extracellular to periplasm) | L-Homoserine [extracellular space] <-> L-Homoserine [periplasm] | several | - | UMNK88_275 or UMNK88_1082 or UMNK88_1782 or UMNK88_2764 | -
L-isoleucine transport via diffusion (extracellular to periplasm) | L-Isoleucine [extracellular space] <-> L-Isoleucine [periplasm] | several | - | UMNK88_275 or UMNK88_1082 or UMNK88_1782 or UMNK88_2764 | -
IMP transport via diffusion (extracellular to periplasm) | IMP [extracellular space] <-> IMP [periplasm] | several | - | UMNK88_275 or UMNK88_1082 or UMNK88_1782 or UMNK88_2764 | -
3-(3-hydroxyphenyl)propionate transport via diffusion (extracellular to periplasm) | 3-(3-hydroxy-phenyl)propionate [extracellular space] <-> 3-(3-hydroxy-phenyl)propionate [periplasm] | several | - | UMNK88_1082 or UMNK88_1782 or UMNK88_2764 or UMNK88_275 | -
Indole transport via diffusion (extracellular to periplasm) | Indole [extracellular space] <-> Indole [periplasm] | several | - | UMNK88_275 or UMNK88_1082 or UMNK88_1782 or UMNK88_2764 | -
Inositol transport via diffusion (extracellular to periplasm) | Myo-Inositol [extracellular space] <-> Myo-Inositol [periplasm] | several | - | UMNK88_275 or UMNK88_1082 or UMNK88_1782 or UMNK88_2764 | -
Hexanoate transport via diffusion (extracellular to periplasm) | Hexanoate (n-C6:0) [extracellular space] <-> Hexanoate (n-C6:0) [periplasm] | several | - | UMNK88_2764 or UMNK88_275 or UMNK88_1082 or UMNK88_1782 | -
Lipoate transport via diffusion (extracellular to periplasm) | Lipoate [extracellular space] <-> Lipoate [periplasm] | several | - | UMNK88_1782 or UMNK88_2764 or UMNK88_1082 or UMNK88_275 | -
L-lysine transport via diffusion (extracellular to periplasm) | L-Lysine [extracellular space] <-> L-Lysine [periplasm] | several | - | UMNK88_275 or UMNK88_1082 or UMNK88_1782 or UMNK88_2764 | -
L-Lyxose transport via diffusion (extracellular to periplasm) | L-Lyxose [extracellular space] <-> L-Lyxose [periplasm] | several | - | UMNK88_275 or UMNK88_1082 or UMNK88_1782 or UMNK88_2764 | -
Potassium transport via diffusion (extracellular to periplasm) | Potassium [extracellular space] <-> Potassium [periplasm] | several | - | UMNK88_275 or UMNK88_1082 or UMNK88_1782 or UMNK88_2764 | -
D-Malate transport via diffusion (extracellular to periplasm) | D-Malate [extracellular space] <-> D-Malate [periplasm] | several | - | UMNK88_2764 or UMNK88_1782 or UMNK88_275 or UMNK88_1082 | -
L-lactate transport via diffusion (extracellular to periplasm) | L-Lactate [extracellular space] <-> L-Lactate [periplasm] | several | - | UMNK88_1082 or UMNK88_1782 or UMNK88_2764 or UMNK88_275 | -
Malate transport via diffusion (extracellular to periplasm) | L-Malate [extracellular space] <-> L-Malate [periplasm] | several | - | UMNK88_275 or UMNK88_1082 or UMNK88_1782 or UMNK88_2764 | -
Mannose 6-phosphate transport via diffusion (extracellular to periplasm) | D-Mannose 6-phosphate [extracellular space] <-> D-Mannose 6-phosphate [periplasm] | several | - | UMNK88_275 or UMNK88_1082 or UMNK88_1782 or UMNK88_2764 | -
2-O-alpha-mannosyl-D-glycerate transport via diffusion (extracellular to periplasm) | 2(alpha-D-Mannosyl)-D-glycerate [extracellular space] <-> 2(alpha-D-Mannosyl)-D-glycerate [periplasm] | several | - | UMNK88_275 or UMNK88_1082 or UMNK88_1782 or UMNK88_2764 | -
D-mannose transport via diffusion (extracellular to periplasm) | D-Mannose [extracellular space] <-> D-Mannose [periplasm] | several | - | UMNK88_275 or UMNK88_1082 or UMNK88_1782 or UMNK88_2764 | -
L-alanyl-D-glutamate transport via diffusion (extracellular to periplasm) | L-alanine-D-glutamate [extracellular space] <-> L-alanine-D-glutamate [periplasm] | several | - | UMNK88_2764 or UMNK88_1782 or UMNK88_275 or UMNK88_1082 | -
L-alanyl-L-glutamate transport via diffusion (extracellular to periplasm) | L-alanine-L-glutamate [extracellular space] <-> L-alanine-L-glutamate [periplasm] | several | - | UMNK88_2764 or UMNK88_1782 or UMNK88_275 or UMNK88_1082 | -
Melibiose transport via diffusion (extracellular to periplasm) | Melibiose [extracellular space] <-> Melibiose [periplasm] | several | - | UMNK88_275 or UMNK88_1082 or UMNK88_1782 or UMNK88_2764 | -
S-methyl-L-methionine transport via diffusion (extracellular to periplasm) | S-Methyl-L-methionine [extracellular space] <-> S-Methyl-L-methionine [periplasm] | several | - | UMNK88_275 or UMNK88_1082 or UMNK88_1782 or UMNK88_2764 | -
Methanol transport via diffusion (extracellular to periplasm) | Methanol [extracellular space] <-> Methanol [periplasm] | several | - | UMNK88_1782 or UMNK88_1082 or UMNK88_2764 or UMNK88_275 | -
Mannitol transport via diffusion (extracellular to periplasm) | D-Mannitol [extracellular space] <-> D-Mannitol [periplasm] | several | - | UMNK88_275 or UMNK88_1082 or UMNK88_1782 or UMNK88_2764 | -
D-methionine transport via diffusion (extracellular to periplasm) | D-Methionine [extracellular space] <-> D-Methionine [periplasm] | several | - | UMNK88_275 or UMNK88_1082 or UMNK88_1782 or UMNK88_2764 | -
Manganese (Mn+2) transport via diffusion (extracellular to periplasm) | Manganese [extracellular space] <-> Manganese [periplasm] | several | - | UMNK88_275 or UMNK88_1082 or UMNK88_1782 or UMNK88_2764 | -
L-methionine S-oxide diffusion (extracellular) | L-Methionine Sulfoxide [extracellular space] <-> L-Methionine Sulfoxide [periplasm] | several | - | UMNK88_275 or UMNK88_1082 or UMNK88_1782 or UMNK88_2764 | -
Molybdate transport via diffusion (extracellular to periplasm) | Molybdate [extracellular space] <-> Molybdate [periplasm] | several | - | UMNK88_275 or UMNK88_1082 or UMNK88_1782 or UMNK88_2764 | -
L-methionine R-oxide diffusion (extracellular) | L-methionine-R-sulfoxide [extracellular space] <-> L-methionine-R-sulfoxide [periplasm] | several | - | UMNK88_275 or UMNK88_1082 or UMNK88_1782 or UMNK88_2764 | -
L-methionine transport via diffusion (extracellular to periplasm) | L-Methionine [extracellular space] <-> L-Methionine [periplasm] | several | - | UMNK88_275 or UMNK88_1082 or UMNK88_1782 or UMNK88_2764 | -
Magnesium (Mg+2) transport via diffusion (extracellular to periplasm) | Magnesium [extracellular space] <-> Magnesium [periplasm] | several | - | UMNK88_275 or UMNK88_1082 or UMNK88_1782 or UMNK88_2764 | -
Lactose transport via diffusion (extracellular to periplasm) | Lactose [extracellular space] <-> Lactose [periplasm] | several | - | UMNK88_275 or UMNK88_1082 or UMNK88_1782 or UMNK88_2764 | -
Minocycline transport via diffusion (extracellular to periplasm) | Minocycline [extracellular space] <-> Minocycline [periplasm] | several | - | UMNK88_1782 or UMNK88_2764 or UMNK88_1082 or UMNK88_275 | -
Methanesulfonate transport via diffusion (extracellular to periplasm) | Methanesulfonate [extracellular space] <-> Methanesulfonate [periplasm] | several | - | UMNK88_275 or UMNK88_1082 or UMNK88_1782 or UMNK88_2764 | -
Nitrious oxide transport via diffusion (extracellular to periplasm) | Nitrous oxide [extracellular space] <-> Nitrous oxide [periplasm] | several | - | UMNK88_275 or UMNK88_1082 or UMNK88_1782 or UMNK88_2764 | -
Nicotinic acid transport via diffusion (extracellular to periplasm) | Nicotinate [extracellular space] <-> Nicotinate [periplasm] | several | - | UMNK88_275 or UMNK88_1082 or UMNK88_1782 or UMNK88_2764 | -
Nitrite transport via diffusion (extracellular to periplasm) | Nitrite [extracellular space] <-> Nitrite [periplasm] | several | - | UMNK88_275 or UMNK88_1082 or UMNK88_1782 or UMNK88_2764 | -
Nitrate transport via diffusion (extracellular to periplasm) | Nitrate [extracellular space] <-> Nitrate [periplasm] | several | - | UMNK88_1782 or UMNK88_275 or UMNK88_1082 or UMNK88_2764 | -
Nitric oxide transport via diffusion (extracellular to periplasm) | Nitric oxide [extracellular space] <-> Nitric oxide [periplasm] | several | - | UMNK88_275 or UMNK88_1082 or UMNK88_1782 or UMNK88_2764 | -
L-leucine transport via diffusion (extracellular to periplasm) | L-Leucine [extracellular space] <-> L-Leucine [periplasm] | several | - | UMNK88_275 or UMNK88_1082 or UMNK88_1782 or UMNK88_2764 | -
Sodium transport via diffusion (extracellular to periplasm) | Sodium [extracellular space] <-> Sodium [periplasm] | several | - | UMNK88_275 or UMNK88_1082 or UMNK88_1782 or UMNK88_2764 | -
Ammonia transport via diffusion (extracellular to periplasm) | Ammonium [extracellular space] <-> Ammonium [periplasm] | several | - | UMNK88_275 or UMNK88_1082 or UMNK88_1782 or UMNK88_2764 | -
Nickel transport via diffusion (extracellular to periplasm) | Nickel [extracellular space] <-> Nickel [periplasm] | several | - | UMNK88_275 or UMNK88_1082 or UMNK88_1782 or UMNK88_2764 | -
NMN transport via diffusion (extracellular to periplasm) | NMN [extracellular space] <-> NMN [periplasm] | several | - | UMNK88_275 or UMNK88_1082 or UMNK88_1782 or UMNK88_2764 | -
Superoxide anion transport via diffusion (extracellular to periplasm) | Superoxide anion [extracellular space] <-> Superoxide anion [periplasm] | several | - | UMNK88_1782 or UMNK88_2764 or UMNK88_275 or UMNK88_1082 | -
Oxygen transport via diffusion (extracellular to periplasm) | O2 [extracellular space] <-> O2 [periplasm] | several | - | UMNK88_275 or UMNK88_1082 or UMNK88_1782 or UMNK88_2764 | -
Octanoate transport via diffusion (extracellular to periplasm) | Octanoate (n-C8:0) [extracellular space] <-> Octanoate (n-C8:0) [periplasm] | several | - | UMNK88_275 or UMNK88_1082 or UMNK88_1782 or UMNK88_2764 | -
Ornithine transport via diffusion (extracellular to periplasm) | Ornithine [extracellular space] <-> Ornithine [periplasm] | several | - | UMNK88_275 or UMNK88_1082 or UMNK88_1782 or UMNK88_2764 | -
Orotate transport via diffusion (extracellular to periplasm) | Orotate [extracellular space] <-> Orotate [periplasm] | several | - | UMNK88_2764 or UMNK88_1782 or UMNK88_1082 or UMNK88_275 | -
L-phenylalanine transport via diffusion (extracellular to periplasm) | L-Phenylalanine [extracellular space] <-> L-Phenylalanine [periplasm] | several | - | UMNK88_275 or UMNK88_1082 or UMNK88_1782 or UMNK88_2764 | -
Phenethylacetaldehyde transport via diffusion (extracellular to periplasm) | Phenylacetaldehyde [extracellular space] <-> Phenylacetaldehyde [periplasm] | several | - | UMNK88_275 or UMNK88_1082 or UMNK88_1782 or UMNK88_2764 | -
Phosphate transport via diffusion (extracellular to periplasm) | Phosphate [extracellular space] <-> Phosphate [periplasm] | several | - | UMNK88_275 or UMNK88_1082 or UMNK88_1782 or UMNK88_2764 | -
3-phenylpropionate transport via diffusion (extracellular to periplasm) | Phenylpropanoate [extracellular space] <-> Phenylpropanoate [periplasm] | several | - | UMNK88_275 or UMNK88_1082 or UMNK88_1782 or UMNK88_2764 | -
Phosphonate transport via diffusion (extracellular to periplasm) | Phosphonate [extracellular space] <-> Phosphonate [periplasm] | several | - | UMNK88_275 or UMNK88_1082 or UMNK88_1782 or UMNK88_2764 | -
L-Prolinylglycine transport via diffusion (extracellular to periplasm) | L-Prolinylglycine [extracellular space] <-> L-Prolinylglycine [periplasm] | several | - | UMNK88_275 or UMNK88_1082 or UMNK88_1782 or UMNK88_2764 | -
L-proline transport via diffusion (extracellular to periplasm) | L-Proline [extracellular space] <-> L-Proline [periplasm] | several | - | UMNK88_1782 or UMNK88_2764 or UMNK88_275 or UMNK88_1082 | -
Pantothenate transport via diffusion (extracellular to periplasm) | (R)-Pantothenate [extracellular space] <-> (R)-Pantothenate [periplasm] | several | - | UMNK88_275 or UMNK88_1082 or UMNK88_1782 or UMNK88_2764 | -
Psicoselysine transporter via diffusion (extracellular) | Psicoselysine [extracellular space] <-> Psicoselysine [periplasm] | several | - | UMNK88_2764 or UMNK88_1782 or UMNK88_275 or UMNK88_1082 | -
Propanal transport via diffusion (extracellular to periplasm) | Propanal [extracellular space] <-> Propanal [periplasm] | several | - | UMNK88_275 or UMNK88_1082 or UMNK88_1782 or UMNK88_2764 | -
Propionate transport via diffusion | Propionate (n-C3:0) [extracellular space] <-> Propionate (n-C3:0) [periplasm] | several | - | UMNK88_1782 or UMNK88_1082 or UMNK88_2764 or UMNK88_275 | -
Phospho-L-serine transport via diffusion (extracellular to periplasm) | O-Phospho-L-serine [extracellular space] <-> O-Phospho-L-serine [periplasm] | several | - | UMNK88_275 or UMNK88_1082 or UMNK88_1782 or UMNK88_2764 | -
Putrescine transport via diffusion (extracellular to periplasm) | Putrescine [extracellular space] <-> Putrescine [periplasm] | several | - | UMNK88_275 or UMNK88_1082 or UMNK88_1782 or UMNK88_2764 | -
L-rhamnose transport via diffusion (extracellular to periplasm) | L-Rhamnose [extracellular space] <-> L-Rhamnose [periplasm] | several | - | UMNK88_2764 or UMNK88_275 or UMNK88_1082 or UMNK88_1782 | -
Pyridoxamine transport via diffusion (extracellular) | Pyridoxamine [extracellular space] <-> Pyridoxamine [periplasm] | several | - | UMNK88_2764 or UMNK88_1082 or UMNK88_1782 or UMNK88_275 | -
Pyridoxine transport via diffusion (extracellular) | Pyridoxine [extracellular space] <-> Pyridoxine [periplasm] | several | - | UMNK88_2764 or UMNK88_1082 or UMNK88_1782 or UMNK88_275 | -
Pyridoxal transport via diffusion (extracellular) | Pyridoxal [extracellular space] <-> Pyridoxal [periplasm] | several | - | UMNK88_2764 or UMNK88_1082 or UMNK88_1782 or UMNK88_275 | -
Pyruvate transport via diffusion (extracellular to periplasm) | Pyruvate [extracellular space] <-> Pyruvate [periplasm] | several | - | UMNK88_275 or UMNK88_1082 or UMNK88_1782 or UMNK88_2764 | -
Quinate transport via diffusion (extracellular to periplasm) | Quinate [extracellular space] <-> Quinate [periplasm] | several | - | UMNK88_2764 or UMNK88_1782 or UMNK88_275 or UMNK88_1082 | -
D-sorbitol transport via diffusion (extracellular to periplasm) | D-Sorbitol [extracellular space] <-> D-Sorbitol [periplasm] | several | - | UMNK88_275 or UMNK88_1082 or UMNK88_1782 or UMNK88_2764 | -
Ribose 5-phosphate transport via diffusion (extracellular to periplasm) | Alpha-D-Ribose 5-phosphate [extracellular space] <-> Alpha-D-Ribose 5-phosphate [periplasm] | several | - | UMNK88_275 or UMNK88_1082 or UMNK88_1782 or UMNK88_2764 | -
Selenate transport via diffusion (extracellular to periplasm) | Selenate [extracellular space] <-> Selenate [periplasm] | several | - | UMNK88_1782 or UMNK88_1082 or UMNK88_2764 or UMNK88_275 | -
Ribose transport via diffusion (extracellular to periplasm) | D-Ribose [extracellular space] <-> D-Ribose [periplasm] | several | - | UMNK88_275 or UMNK88_1082 or UMNK88_1782 or UMNK88_2764 | -
L-serine transport via diffusion (extracellular to periplasm) | L-Serine [extracellular space] <-> L-Serine [periplasm] | several | - | UMNK88_275 or UMNK88_1082 or UMNK88_1782 or UMNK88_2764 | -
Succinate transport via diffusion (extracellular to periplasm) | Succinate [extracellular space] <-> Succinate [periplasm] | several | - | UMNK88_275 or UMNK88_1082 or UMNK88_1782 or UMNK88_2764 | -
Shikimate transport via diffusion (extracellular to periplasm) | Shikimate [extracellular space] <-> Shikimate [periplasm] | several | - | UMNK88_275 or UMNK88_1082 or UMNK88_1782 or UMNK88_2764 | -
Selenite transport via diffusion (extracellular to periplasm) | Selenite [extracellular space] <-> Selenite [periplasm] | several | - | UMNK88_1782 or UMNK88_1082 or UMNK88_2764 or UMNK88_275 | -
Sucrose transport transport via diffusion (extracellular to periplasm) | Sucrose [extracellular space] <-> Sucrose [periplasm] | several | - | UMNK88_275 or UMNK88_1082 or UMNK88_1782 or UMNK88_2764 | -
Sulfoaceate transport via diffusion (extracellular to periplasm) | Sulfoacetate [extracellular space] <-> Sulfoacetate [periplasm] | several | - | UMNK88_1782 or UMNK88_2764 or UMNK88_275 or UMNK88_1082 | -
SO2 transport via diffusion (extracellular to periplasm) | Sulfur dioxide [extracellular space] <-> Sulfur dioxide [periplasm] | several | - | UMNK88_275 or UMNK88_1082 or UMNK88_1782 or UMNK88_2764 | -
Sulfite transport via diffusion (extracellular to periplasm) | Sulfite [extracellular space] <-> Sulfite [periplasm] | several | - | UMNK88_275 or UMNK88_1082 or UMNK88_1782 or UMNK88_2764 | -
Sulfate transport via diffusion (extracellular to periplasm) | Sulfate [extracellular space] <-> Sulfate [periplasm] | several | - | UMNK88_275 or UMNK88_1082 or UMNK88_1782 or UMNK88_2764 | -
D-tartrate transport via diffusion (extracellular to periplasm) | D-tartrate [extracellular space] <-> D-tartrate [periplasm] | several | - | UMNK88_1782 or UMNK88_2764 or UMNK88_275 or UMNK88_1082 | -
Tartrate transport via diffusion (extracellular to periplasm) | L-tartrate [extracellular space] <-> L-tartrate [periplasm] | several | - | UMNK88_275 or UMNK88_1082 or UMNK88_1782 or UMNK88_2764 | -
Spermidine transport via diffusion (extracellular to periplasm) | Spermidine [extracellular space] <-> Spermidine [periplasm] | several | - | UMNK88_275 or UMNK88_1082 or UMNK88_1782 or UMNK88_2764 | -
Taurine transport via diffusion (extracellular to periplasm) | Taurine [extracellular space] <-> Taurine [periplasm] | several | - | UMNK88_275 or UMNK88_1082 or UMNK88_1782 or UMNK88_2764 | -
Thiocyanate transport via diffusion (extracellular to periplasm) | Thiocyanate [extracellular space] <-> Thiocyanate [periplasm] | several | - | UMNK88_275 or UMNK88_1082 or UMNK88_1782 or UMNK88_2764 | -
Phenethylamine transport via diffusion (extracellular to periplasm) | Phenethylamine [extracellular space] <-> Phenethylamine [periplasm] | several | - | UMNK88_275 or UMNK88_1082 or UMNK88_1782 or UMNK88_2764 | -
Phospho-L-threonine transport via diffusion (extracellular to periplasm) | L-Threonine O-3-phosphate [extracellular space] <-> L-Threonine O-3-phosphate [periplasm] | several | - | UMNK88_275 or UMNK88_1082 or UMNK88_1782 or UMNK88_2764 | -
Thymidine transport via diffusion (extracellular to periplasm) | Thymidine [extracellular space] <-> Thymidine [periplasm] | several | - | UMNK88_275 or UMNK88_1082 or UMNK88_1782 or UMNK88_2764 | -
L-threonine transport via diffusion (extracellular to periplasm) | L-Threonine [extracellular space] <-> L-Threonine [periplasm] | several | - | UMNK88_275 or UMNK88_1082 or UMNK88_1782 or UMNK88_2764 | -
Thiamine transport via diffusion (extracellular to periplasm) | Thiamin [extracellular space] <-> Thiamin [periplasm] | several | - | UMNK88_275 or UMNK88_1082 or UMNK88_1782 or UMNK88_2764 | -
Thymine transport via diffusion (extracellular to periplasm) | Thymine [extracellular space] <-> Thymine [periplasm] | several | - | UMNK88_1082 or UMNK88_1782 or UMNK88_2764 or UMNK88_275 | -
Tetracycline transport via diffusion (extracellular to periplasm) | Tetracycline [extracellular space] <-> Tetracycline [periplasm] | several | - | UMNK88_1782 or UMNK88_2764 or UMNK88_1082 or UMNK88_275 | -
Tungstate transport via diffusion (extracellular to periplasm) | Tungstate [extracellular space] <-> Tungstate [periplasm] | several | - | UMNK88_2764 or UMNK88_1782 or UMNK88_275 or UMNK88_1082 | -
Tyramine transport via diffusion (extracellular to periplasm) | Tyramine [extracellular space] <-> Tyramine [periplasm] | several | - | UMNK88_275 or UMNK88_1082 or UMNK88_1782 or UMNK88_2764 | -
Trimethylamine N-oxide transport via diffusion (extracellular to periplasm) | Trimethylamine N-oxide [extracellular space] <-> Trimethylamine N-oxide [periplasm] | several | - | UMNK88_275 or UMNK88_1082 or UMNK88_1782 or UMNK88_2764 | -
Phopho-L-tyrosine transport via diffusion (extracellular to periplasm) | Phosphotyrosine [extracellular space] <-> Phosphotyrosine [periplasm] | several | - | UMNK88_2764 or UMNK88_275 or UMNK88_1082 or UMNK88_1782 | -
Trimethylamine transport via diffusion (extracellular to periplasm) | Trimethylamine [extracellular space] <-> Trimethylamine [periplasm] | several | - | UMNK88_275 or UMNK88_1082 or UMNK88_1782 or UMNK88_2764 | -
L-tyrosine transport via diffusion (extracellular to periplasm) | L-Tyrosine [extracellular space] <-> L-Tyrosine [periplasm] | several | - | UMNK88_275 or UMNK88_1082 or UMNK88_1782 or UMNK88_2764 | -
UDP-N-acetyl-D-glucosamine transport via diffusion (extracellular to periplasm) | UDP-N-acetyl-D-glucosamine [extracellular space] <-> UDP-N-acetyl-D-glucosamine [periplasm] | several | - | UMNK88_275 or UMNK88_1082 or UMNK88_1782 or UMNK88_2764 | -
Trehalose transport via diffusion (extracellular to periplasm) | Trehalose [extracellular space] <-> Trehalose [periplasm] | several | - | UMNK88_275 or UMNK88_1082 or UMNK88_1782 or UMNK88_2764 | -
L-tryptophan transport via diffusion (extracellular to periplasm) | L-Tryptophan [extracellular space] <-> L-Tryptophan [periplasm] | several | - | UMNK88_275 or UMNK88_1082 or UMNK88_1782 or UMNK88_2764 | -
Thiosulfate transport via diffusion (extracellular to periplasm) | Thiosulfate [extracellular space] <-> Thiosulfate [periplasm] | several | - | UMNK88_275 or UMNK88_1082 or UMNK88_1782 or UMNK88_2764 | -
UDP-N-acetyl-D-galactosamine transport via diffusion (extracellular to periplasm) | UDP-N-acetyl-D-galactosamine [extracellular space] <-> UDP-N-acetyl-D-galactosamine [periplasm] | several | - | UMNK88_275 or UMNK88_1082 or UMNK88_1782 or UMNK88_2764 | -
UDPgalactose transport via diffusion (extracellular to periplasm) | UDPgalactose [extracellular space] <-> UDPgalactose [periplasm] | several | - | UMNK88_275 or UMNK88_1082 or UMNK88_1782 or UMNK88_2764 | -
UDP-D-glucuronate transport via diffusion (extracellular to periplasm) | UDP-D-glucuronate [extracellular space] <-> UDP-D-glucuronate [periplasm] | several | - | UMNK88_275 or UMNK88_1082 or UMNK88_1782 or UMNK88_2764 | -
UDPglucose transport via diffusion (extracellular to periplasm) | UDPglucose [extracellular space] <-> UDPglucose [periplasm] | several | - | UMNK88_275 or UMNK88_1082 or UMNK88_1782 or UMNK88_2764 | -
UMP transport via diffusion (extracellular to periplasm) | UMP [extracellular space] <-> UMP [periplasm] | several | - | UMNK88_1082 or UMNK88_1782 or UMNK88_2764 or UMNK88_275 | -
Uracil transport via diffusion (extracellular to periplasm) | Uracil [extracellular space] <-> Uracil [periplasm] | several | - | UMNK88_275 or UMNK88_1082 or UMNK88_1782 or UMNK88_2764 | -
Urea transport via diffusion (extracellular to periplasm) | Urea [extracellular space] <-> Urea [periplasm] | several | - | UMNK88_275 or UMNK88_1082 or UMNK88_1782 or UMNK88_2764 | -
L-valine transport via diffusion (extracellular to periplasm) | L-Valine [extracellular space] <-> L-Valine [periplasm] | several | - | UMNK88_275 or UMNK88_1082 or UMNK88_1782 or UMNK88_2764 | -
Xanthine transport via diffusion (extracellular to periplasm) | Xanthine [extracellular space] <-> Xanthine [periplasm] | several | - | UMNK88_275 or UMNK88_1082 or UMNK88_1782 or UMNK88_2764 | -
XMP transport via diffusion (extracellular to periplasm) | Xanthosine 5'-phosphate [extracellular space] <-> Xanthosine 5'-phosphate [periplasm] | several | - | UMNK88_275 or UMNK88_1082 or UMNK88_1782 or UMNK88_2764 | -
Xanthosine transport via diffusion (extracellular to periplasm) | Xanthosine [extracellular space] <-> Xanthosine [periplasm] | several | - | UMNK88_275 or UMNK88_1082 or UMNK88_1782 or UMNK88_2764 | -
L-xylulose transport via diffusion (extracellular to periplasm) | L-Xylulose [extracellular space] <-> L-Xylulose [periplasm] | several | - | UMNK88_275 or UMNK88_1082 or UMNK88_1782 or UMNK88_2764 | -
D-xylose transport via diffusion (extracellular to periplasm) | D-Xylose [extracellular space] <-> D-Xylose [periplasm] | several | - | UMNK88_275 or UMNK88_1082 or UMNK88_1782 or UMNK88_2764 | -
Zinc (Zn+2) transport via diffusion (extracellular to periplasm) | Zinc [extracellular space] <-> Zinc [periplasm] | several | - | UMNK88_275 or UMNK88_1082 or UMNK88_1782 or UMNK88_2764 | -
D-arabinose transport via diffusion (extracellular to periplasm) | D Arabinose [extracellular space] <-> D Arabinose [periplasm] | several | - | UMNK88_275 or UMNK88_1082 or UMNK88_1782 or UMNK88_2764 | -